A KEGG ortholog group

[Diseases]
  Asthma (H00079)

[Functional classification]
  KEGG Orthology (KO) > Brite Hierarchies > Protein families: metabolism > Peptidases and inhibitors
  Peptidases and inhibitors > Metallo peptidases > Family M12: astacin/adamalysin family

The ortholog described above: disintegrin and metalloproteinase domain-containing protein 33
KEGG ortholog K08616
Symbol: ADAM33
EC: 3.4.24.-

[Genes in model organisms]
  Homo sapiens (human): ADAM33
  Mus musculus (house mouse): Adam33
  Rattus norvegicus (rat): Adam33

[References]
  Klein T and Bischoff R. Active metalloproteases of the A Disintegrin and Metalloprotease (ADAM) family: biological function and structure. J Proteome Res 10:17-33 (2011) doi:10.1021/pr100556z
  Yoshinaka T et al. Identification and characterization of novel mouse and human ADAM33s with potential metalloprotease activity. Gene 282:227-36 (2002) doi:10.1016/s0378-1119(01)00818-6
